# Shigella IpgB2 to ITGA/B-RhoGEF-RhoA signaling pathway
KEGG network element N01073, Homo sapiens
Type: Pathogen

Definition:
IpgB2 -> RHOA

Steps:
(1) IpgB2 (ipgB2) activates RHOA.

Perturbants:
* K13743 (IpgB2)  ipgB2; protein IpgB2

Genes:
* RHOA; ras homolog family member A (GeneID 387)

Network maps:
* Shigella (nt06182)

Pathways:
* Shigellosis (hsa05131)

Diseases:
* Shigellosis (H00299)

References:
* Huang Z et al. Structural insights into host GTPase isoform selection by a family of bacterial GEF mimics. Nat Struct Mol Biol 16:853-60 (2009) doi:10.1038/nsmb.1647
* Klink BU et al. Structure of Shigella IpgB2 in complex with human RhoA: implications for the mechanism of bacterial guanine nucleotide exchange factor mimicry. J Biol Chem 285:17197-208 (2010) doi:10.1074/jbc.M110.107953
